2-deoxy-D-ribose 1-phosphate degradation in Clostridium botulinum (strain Loch Maree / Type A3)

Class: Carbohydrate degradation

Sub-pathway: D-glyceraldehyde 3-phosphate and acetaldehyde from 2-deoxy-alpha-D-ribose 1-phosphate
Step 2 of 2: Deoxyribose-phosphate aldolase, gene deoC (CLK_1039), UniProt B1L1S5, EC 4.1.2.4
  2-deoxy-D-ribose 5-phosphate = D-glyceraldehyde 3-phosphate + acetaldehyde [RHEA:12821]
  Location: Cytoplasm
  Evidence for the pathway: by sequence model
